# Chrm5
Organism: Mus musculus
Protein name: Muscarinic acetylcholine receptor M5

Ligands in cell-cell communication lists:
- Acetylcholine: listed by MEBOCOST; metabolite receptor
- Ach (made or released through Chat+Slc18a3): listed by NeuronChatDB; Neurotransmitter
- Agt (Angiotensinogen): listed by NicheNet v1; predicted
- Avp (Vasopressin-neurophysin 2-copeptin): listed by NicheNet v1; predicted
- Cck (Cholecystokinin): listed by NicheNet v1; predicted
- Edn1 (Endothelin-1): listed by NicheNet v1; predicted
- Edn2 (Endothelin-2): listed by NicheNet v1; predicted
- Edn3 (Endothelin-3): listed by NicheNet v1; predicted
- F2 (Prothrombin): listed by NicheNet v1; predicted
- Gast (Gastrin): listed by NicheNet v1; predicted
- Gcg (Pro-glucagon): listed by NicheNet v1; predicted
- Ghrl (Appetite-regulating hormone): listed by NicheNet v1; predicted
- Gnrh1 (Progonadoliberin-1): listed by NicheNet v1; predicted
- Grp (Gastrin-releasing peptide): listed by NicheNet v1; predicted
- Hcrt (Hypocretin neuropeptide precursor): listed by NicheNet v1; predicted
- Nmb (Neuromedin-B): listed by NicheNet v1; predicted
- Npff (Pro-FMRFamide-related neuropeptide FF): listed by NicheNet v1; predicted
- Nts (Neurotensin/neuromedin N): listed by NicheNet v1; predicted
- Oxt (Oxytocin-neurophysin 1): listed by NicheNet v1; predicted
- Pmch (Pro-MCH): listed by NicheNet v1; predicted
- Prok1 (Prokineticin-1): listed by NicheNet v1; predicted
- Qrfp (Orexigenic neuropeptide QRFP): listed by NicheNet v1; predicted
- Saa1 (Serum amyloid A-1 protein): listed by NicheNet v1; predicted
- Slc10a4+Chat: listed by CellChatDB v2; Ach signalling; non-protein signaling; PMID 33674322, 25176177
- Slc18a3+Chat: listed by CellChatDB v2; Ach signalling; non-protein signaling; PMID 33674322, 25176177
- Slc5a7+Chat: listed by CellChatDB v2; Ach signalling; non-protein signaling; PMID 33674322, 25176177
- Trh (Pro-thyrotropin-releasing hormone): listed by NicheNet v1; predicted
- Uts2 (Urotensin-2): listed by NicheNet v1; predicted
- Uts2b (Urotensin-2B): listed by NicheNet v1; predicted
- Xcl1 (Lymphotactin): listed by NicheNet v1; predicted